A compound

Properties
  Formula: C48H78N7O21P3S
  Exact mass: 1213.4184
  Mol weight: 1214.16

Reactions
  Propanoyl-CoA + Choloyl-CoA <=> CoA + this compound (R03719, EC 2.3.1.176)
  (24R,25R)-3alpha,7alpha,12alpha,24-Tetrahydroxy-5beta-cholestanoyl-CoA + NAD+ <=> this compound + NADH + H+ (R04812, EC 1.1.1.-)

Pathways
  Primary bile acid biosynthesis (map00120)
  Metabolic pathways (map01100)

Modules
  Bile acid biosynthesis, cholesterol => cholate/chenodeoxycholate (M00104)
  beta-Oxidation, peroxisome, tri/dihydroxycholestanoyl-CoA => choloyl/chenodeoxycholoyl-CoA (M00862)

Classification
  Lipids > ST  Sterol lipids > ST01 Sterols > ST0101 Cholesterol and derivatives

The compound described above: 3alpha,7alpha,12alpha-Trihydroxy-5beta-24-oxocholestanoyl-CoA
KEGG compound C05467
Also called: 3alpha,7alpha,12alpha-Trihydroxy-24-oxo-5beta-cholestanoyl-CoA

Cross-references
  PubChem: 7827
  ChEBI: 27379
  LIPIDMAPS: LMST01010216
  J-GLOBAL: J2.755.975A
